tRNA Aminoacylation

Organism: Homo sapiens
Source: Reactome R-HSA-379724; GO: tRNA aminoacylation for protein translation (GO:0006418)

Parent pathway: Translation
Child pathways:
- Mitochondrial tRNA aminoacylation
- Cytosolic tRNA aminoacylation

tRNA synthetases catalyze the ligation of tRNAs to their cognate amino acids in an ATP-dependent manner. The reaction proceeds in two steps. First, amino acid and ATP form an aminoacyl adenylate molecule, releasing pyrophosphate. The aminoacyl adenylate remains associated with the synthetase enzyme where, in the second step it reacts with tRNA to form aminoacyl tRNA and AMP. The rapid hydrolysis of pyrophosphate makes these reactions essentially irreversible under physiological conditions (Fersht and Kaethner 1976a). Specificity of the tRNA charging reactions is achieved both by specific recognition of amino acid and tRNA substrates by the synthetase, and by an editing process in which incorrect aminoacyl adenylate molecules (e.g., valyl adenylate associated with isoleucyl tRNA synthetase) are hydrolyzed rather than conjugated to tRNAs in the second step of the reaction (Baldwin and Berg 1966a,b; Fersht and Kaethner 1976b). The tRNA synthetases can be divided into two structural classes based on conserved amino acid sequence features (Burnbaum and Schimmel 1991).
A single synthetase mediates the charging of all of the tRNA species specific for any one amino acid but, with three exceptions, glycine, lysine, and glutamine, the synthetase that catalyzes aminoacylation of mitochondrial tRNAs is encoded by a different gene than the one that acts on mitochondrial tRNAs. Both mitochondrial and cytosolic tRNA synthetase enzymes are encoded by genes in the nuclear genome.
A number of tRNA synthetases are known to have functions distinct from tRNA charging (reviewed by Park et al. 2005). Additionally, mutations in several of the tRNA synthetases, often affecting protein domains that are dispensable in vitro for aminoacyl tRNA synthesis, are associated with a diverse array of neurological and other diseases (Antonellis and Green 2008; Park et al. 2008). These findings raise interest into the role of these enzymes in human development and disease.
Evidence (PubMed): 18682559, 18767960, 5324172, 5324173, 182209, 764868, 16125937, 1894595

Participating genes (sub-pathways included) (42): AARS1, AARS2, AIMP1, AIMP2, CARS1, CARS2, DARS1, DARS2, EARS2, EEF1E1, EPRS1, FARS2, FARSA, FARSB, GARS1, HARS1, HARS2, IARS1, IARS2, KARS1, LARS1, LARS2, MARS1, MARS2, NARS1, NARS2, PARS2, PPA1, PPA2, QARS1, RARS1, RARS2, SARS1, SARS2, TARS1, TARS2, VARS1, VARS2, WARS1, WARS2, YARS1, YARS2